Regulog: Tola_2572 - Psychromonadaceae/Aeromonadales
Species: Psychromonadaceae/Aeromonadales
Database: RegPrecise 3
Regulator family: GntR/MocR
Regulator type: Transcription factor
Genomes: Moritella sp. PE36 (3 genes); Psychromonas sp. CNPT3 (2 genes); Tolumonas auensis DSM 9187 (2 genes)
Most common sites: AATGACATATGTCAAT, ATTGACATATGTCATT, CTTGTGGTAAGTCAAT, ATTGACTTACCACAAG, ATTGACATAGGTCAAT, ATTGACCTATGTCAAT

Regulated gene orthologs, most conserved first:
- Tola_2572 (Transcriptional regulator, GntR family): 3 of 3 genomes (PE36_04298, PCNPT3_11514, Tola_2572)
- COG2084 (3-hydroxyisobutyrate dehydrogenase and related beta-hydroxyacid dehydrogenases): 3 of 3 genomes (PE36_04303, PCNPT3_11509, Tola_2573)
- COG0730 (membrane protein): 1 of 3 genomes (PE36_04308)
